Putative permease IIC component glvC (glvC, b3683, UniProt P31452); also called PTS system EIIC component

Organism: Escherichia coli K-12 MG1655
Location: Cell inner membrane; Multi-pass membrane protein.
General function: Involved in protein-N(PI)-phosphohistidine-sugar phosphotransferase activity
Specific function: The phosphoenolpyruvate-dependent sugar phosphotransferase system (PTS), a major carbohydrate active -transport system, catalyzes the phosphorylation of incoming sugar substrates concomitant with their translocation across the cell membrane

Gene Ontology
Component: cell part; integral to membrane; intrinsic to membrane; membrane; membrane part
Function: carbohydrate transmembrane transporter activity; cation transmembrane transporter activity; cation:sugar symporter activity; ion transmembrane transporter activity; protein-N(PI)-phosphohistidine-sugar phosphotransferase activity; solute:cation symporter activity; substrate-specific transmembrane transporter activity; sugar:hydrogen symporter activity; transmembrane transporter activity; transporter activity
Process: carbohydrate transport; establishment of localization; phosphoenolpyruvate-dependent sugar phosphotransferase system; transport

References
PMID 9278503, PMID 7686882, PMID 15919996, PMID 16738553, PMID 8019415